5-Formimino-tetrahydro-folic acid + L-Glutamic acid = L-Tetrahydro-folic acid + N-Formimino-L-glutamic acid ( Folate metabolism )

Organism: Homo sapiens
Source: INOH (Pathway Commons 12) MI0035683

Steps:

Reaction 1: Methylation reaction
Inputs: L-Tetrahydro-folic acid + N-Formimino-L-glutamic acid
Outputs: 5-Formimino-tetrahydro-folic acid + L-Glutamic acid
Reversible.
Compartment: cell
Enzyme or catalyst: FTCD
Where:
  5-Formimino-tetrahydro-folic acid = 5-formimidoyltetrahydrofolic acid
Follows, from another pathway: 5-Formimino-tetrahydro-folic acid = 5,10-Methenyl-tetrahydro-folic acid + NH3 ( Folate metabolism ); L-Tetrahydro-folic acid + L-Serine = 5,10-Methylene-tetrahydro-folic acid + Glycine + H2O ( Folate metabolism )

Genes (1): FTCD